FAM189B: innate immunity interactions
Curated in InnateDB. Organism: Homo sapiens.

SNTA1 physically interacts with FAM189B (physical interaction). peptide array, PMID 15123239; unspecified method, PMID 15123239